Curated chemical-gene interactions, Comparative Toxicogenomics Database (part 12 of 31)
Organism: Homo sapiens

- [INS protein co-treated with Dexamethasone co-treated with 1-Methyl-3-isobutylxanthine co-treated with the compound co-treated with bisphenol S] results in increased expression of GUCD1 mRNA (PMID 28628672)
- [INS protein co-treated with Dexamethasone co-treated with 1-Methyl-3-isobutylxanthine co-treated with the compound co-treated with bisphenol A] results in increased expression of GUSB mRNA (PMID 28628672)
- [INS protein co-treated with Dexamethasone co-treated with 1-Methyl-3-isobutylxanthine co-treated with the compound co-treated with bisphenol S] results in decreased expression of GUSBP11 mRNA (PMID 28628672)
- [INS protein co-treated with Dexamethasone co-treated with 1-Methyl-3-isobutylxanthine co-treated with the compound co-treated with bisphenol S] results in decreased expression of GUSBP14 mRNA (PMID 28628672)
- [INS protein co-treated with Dexamethasone co-treated with 1-Methyl-3-isobutylxanthine co-treated with the compound co-treated with bisphenol A] results in decreased expression of GUSBP2 mRNA (PMID 28628672)
- [INS protein co-treated with Dexamethasone co-treated with 1-Methyl-3-isobutylxanthine co-treated with the compound co-treated with bisphenol F] results in decreased expression of GUSBP2 mRNA (PMID 28628672)
- [INS protein co-treated with Dexamethasone co-treated with 1-Methyl-3-isobutylxanthine co-treated with the compound co-treated with bisphenol A] results in decreased expression of GUSBP4 mRNA (PMID 28628672)
- [INS protein co-treated with Dexamethasone co-treated with 1-Methyl-3-isobutylxanthine co-treated with the compound co-treated with bisphenol F] results in decreased expression of GUSBP4 mRNA (PMID 28628672)
- [INS protein co-treated with Dexamethasone co-treated with 1-Methyl-3-isobutylxanthine co-treated with the compound co-treated with bisphenol S] results in decreased expression of GUSBP4 mRNA (PMID 28628672)
- [INS protein co-treated with Dexamethasone co-treated with 1-Methyl-3-isobutylxanthine co-treated with the compound co-treated with bisphenol S] results in decreased expression of GXYLT1 mRNA (PMID 28628672)
- [INS protein co-treated with Dexamethasone co-treated with 1-Methyl-3-isobutylxanthine co-treated with the compound co-treated with bisphenol F] results in decreased expression of GYG1 mRNA (PMID 28628672)
- [INS protein co-treated with Dexamethasone co-treated with 1-Methyl-3-isobutylxanthine co-treated with the compound] results in increased expression of GYG2 mRNA (PMID 28628672)
- [INS protein co-treated with Dexamethasone co-treated with 1-Methyl-3-isobutylxanthine co-treated with the compound co-treated with bisphenol A] results in increased expression of H1-0 mRNA (PMID 28628672)
- [INS protein co-treated with Dexamethasone co-treated with 1-Methyl-3-isobutylxanthine co-treated with the compound co-treated with bisphenol A] results in increased expression of H19 mRNA (PMID 28628672)
- [INS protein co-treated with Dexamethasone co-treated with 1-Methyl-3-isobutylxanthine co-treated with the compound] results in increased expression of H19 mRNA (PMID 28628672)
- [INS protein co-treated with Dexamethasone co-treated with 1-Methyl-3-isobutylxanthine co-treated with the compound co-treated with bisphenol F] results in decreased expression of H2AC1 mRNA (PMID 28628672)
- [INS protein co-treated with Dexamethasone co-treated with 1-Methyl-3-isobutylxanthine co-treated with the compound co-treated with bisphenol A] results in increased expression of H2AC20 mRNA (PMID 28628672)
- [INS protein co-treated with Dexamethasone co-treated with 1-Methyl-3-isobutylxanthine co-treated with the compound co-treated with bisphenol F] results in increased expression of H2AC20 mRNA (PMID 28628672)
- [INS protein co-treated with Dexamethasone co-treated with 1-Methyl-3-isobutylxanthine co-treated with the compound co-treated with bisphenol F] results in increased expression of H2AZ2 mRNA (PMID 28628672)
- [INS protein co-treated with Dexamethasone co-treated with 1-Methyl-3-isobutylxanthine co-treated with the compound co-treated with bisphenol A] results in increased expression of H2BC5 mRNA (PMID 28628672)
- [INS protein co-treated with Dexamethasone co-treated with 1-Methyl-3-isobutylxanthine co-treated with the compound co-treated with bisphenol A] results in increased expression of H3-3A mRNA (PMID 28628672)
- [INS protein co-treated with Dexamethasone co-treated with 1-Methyl-3-isobutylxanthine co-treated with the compound co-treated with bisphenol F] results in increased expression of H3-3A mRNA (PMID 28628672)
- [INS protein co-treated with Dexamethasone co-treated with 1-Methyl-3-isobutylxanthine co-treated with the compound co-treated with bisphenol A] results in increased expression of H3C4 mRNA (PMID 28628672)
- [INS protein co-treated with Dexamethasone co-treated with 1-Methyl-3-isobutylxanthine co-treated with the compound co-treated with bisphenol A] results in increased expression of H3C7 mRNA (PMID 28628672)
- [INS protein co-treated with Dexamethasone co-treated with 1-Methyl-3-isobutylxanthine co-treated with the compound co-treated with bisphenol S] results in increased expression of H4C11 mRNA (PMID 28628672)
- [INS protein co-treated with Dexamethasone co-treated with 1-Methyl-3-isobutylxanthine co-treated with the compound co-treated with bisphenol F] results in decreased expression of H4C12 mRNA (PMID 28628672)
- [INS protein co-treated with Dexamethasone co-treated with 1-Methyl-3-isobutylxanthine co-treated with the compound co-treated with bisphenol A] results in increased expression of H4C15 mRNA (PMID 28628672)
- [INS protein co-treated with Dexamethasone co-treated with 1-Methyl-3-isobutylxanthine co-treated with the compound co-treated with bisphenol F] results in increased expression of H4C15 mRNA (PMID 28628672)
- [INS protein co-treated with Dexamethasone co-treated with 1-Methyl-3-isobutylxanthine co-treated with the compound co-treated with bisphenol F] results in increased expression of H4C2 mRNA (PMID 28628672)
- [INS protein co-treated with Dexamethasone co-treated with 1-Methyl-3-isobutylxanthine co-treated with the compound co-treated with bisphenol F] results in increased expression of H4C3 mRNA (PMID 28628672)
- [INS protein co-treated with Dexamethasone co-treated with 1-Methyl-3-isobutylxanthine co-treated with the compound co-treated with bisphenol F] results in increased expression of H4C5 mRNA (PMID 28628672)
- [INS protein co-treated with Dexamethasone co-treated with 1-Methyl-3-isobutylxanthine co-treated with the compound co-treated with bisphenol F] results in increased expression of H4C8 mRNA (PMID 28628672)
- [INS protein co-treated with Dexamethasone co-treated with 1-Methyl-3-isobutylxanthine co-treated with the compound co-treated with bisphenol S] results in increased expression of H4C8 mRNA (PMID 28628672)
- [INS protein co-treated with Dexamethasone co-treated with 1-Methyl-3-isobutylxanthine co-treated with the compound co-treated with bisphenol A] results in increased expression of H4C9 mRNA (PMID 28628672)
- [INS protein co-treated with Dexamethasone co-treated with 1-Methyl-3-isobutylxanthine co-treated with the compound co-treated with bisphenol A] results in increased expression of HACD4 mRNA (PMID 28628672)
- [INS protein co-treated with Dexamethasone co-treated with 1-Methyl-3-isobutylxanthine co-treated with the compound] results in increased expression of HADH mRNA (PMID 28628672)
- [INS protein co-treated with Dexamethasone co-treated with 1-Methyl-3-isobutylxanthine co-treated with the compound co-treated with bisphenol A] results in increased expression of HAND2 mRNA (PMID 28628672)
- [INS protein co-treated with Dexamethasone co-treated with 1-Methyl-3-isobutylxanthine co-treated with the compound co-treated with bisphenol F] results in increased expression of HAND2 mRNA (PMID 28628672)
- [INS protein co-treated with Dexamethasone co-treated with 1-Methyl-3-isobutylxanthine co-treated with the compound co-treated with bisphenol A] results in decreased expression of HARS2 mRNA (PMID 28628672)
- [INS protein co-treated with Dexamethasone co-treated with 1-Methyl-3-isobutylxanthine co-treated with the compound co-treated with bisphenol F] results in decreased expression of HARS2 mRNA (PMID 28628672)
- [INS protein co-treated with Dexamethasone co-treated with 1-Methyl-3-isobutylxanthine co-treated with the compound co-treated with bisphenol A] results in decreased expression of HAS1 mRNA (PMID 28628672)
- [INS protein co-treated with Dexamethasone co-treated with 1-Methyl-3-isobutylxanthine co-treated with the compound co-treated with bisphenol F] results in decreased expression of HAS1 mRNA (PMID 28628672)
- [INS protein co-treated with Dexamethasone co-treated with 1-Methyl-3-isobutylxanthine co-treated with the compound co-treated with bisphenol S] results in decreased expression of HAS1 mRNA (PMID 28628672)
- [INS protein co-treated with Dexamethasone co-treated with 1-Methyl-3-isobutylxanthine co-treated with the compound co-treated with bisphenol F] results in increased expression of HAT1 mRNA (PMID 28628672)
- [INS protein co-treated with Dexamethasone co-treated with 1-Methyl-3-isobutylxanthine co-treated with the compound co-treated with bisphenol S] results in increased expression of HAT1 mRNA (PMID 28628672)
- [INS protein co-treated with Dexamethasone co-treated with 1-Methyl-3-isobutylxanthine co-treated with the compound co-treated with bisphenol A] results in increased expression of HAUS4 mRNA (PMID 28628672)
- [INS protein co-treated with Dexamethasone co-treated with 1-Methyl-3-isobutylxanthine co-treated with the compound co-treated with bisphenol A] results in increased expression of HBP1 mRNA (PMID 28628672)
- [INS protein co-treated with Dexamethasone co-treated with 1-Methyl-3-isobutylxanthine co-treated with the compound co-treated with bisphenol F] results in increased expression of HBP1 mRNA (PMID 28628672)
- [INS protein co-treated with Dexamethasone co-treated with 1-Methyl-3-isobutylxanthine co-treated with the compound co-treated with bisphenol F] results in decreased expression of HCAR2 mRNA (PMID 28628672)
- [INS protein co-treated with Dexamethasone co-treated with 1-Methyl-3-isobutylxanthine co-treated with the compound co-treated with bisphenol A] results in increased expression of HCFC2 mRNA (PMID 28628672)
- [INS protein co-treated with Dexamethasone co-treated with 1-Methyl-3-isobutylxanthine co-treated with the compound co-treated with bisphenol F] results in increased expression of HCFC2 mRNA (PMID 28628672)
- [INS protein co-treated with Dexamethasone co-treated with 1-Methyl-3-isobutylxanthine co-treated with the compound co-treated with bisphenol A] results in decreased expression of HDAC10 mRNA (PMID 28628672)
- [INS protein co-treated with Dexamethasone co-treated with 1-Methyl-3-isobutylxanthine co-treated with the compound co-treated with bisphenol S] results in decreased expression of HDAC10 mRNA (PMID 28628672)
- [INS protein co-treated with Dexamethasone co-treated with 1-Methyl-3-isobutylxanthine co-treated with the compound co-treated with bisphenol S] results in decreased expression of HDAC7 mRNA (PMID 28628672)
- [INS protein co-treated with Dexamethasone co-treated with 1-Methyl-3-isobutylxanthine co-treated with the compound co-treated with bisphenol A] results in decreased expression of HDAC8 mRNA (PMID 28628672)
- [INS protein co-treated with Dexamethasone co-treated with 1-Methyl-3-isobutylxanthine co-treated with the compound co-treated with bisphenol S] results in decreased expression of HDAC8 mRNA (PMID 28628672)
- [INS protein co-treated with Dexamethasone co-treated with 1-Methyl-3-isobutylxanthine co-treated with the compound co-treated with bisphenol A] results in increased expression of HDDC3 mRNA (PMID 28628672)
- [INS protein co-treated with Dexamethasone co-treated with 1-Methyl-3-isobutylxanthine co-treated with the compound co-treated with bisphenol S] results in increased expression of HDDC3 mRNA (PMID 28628672)
- [INS protein co-treated with Dexamethasone co-treated with 1-Methyl-3-isobutylxanthine co-treated with the compound co-treated with bisphenol F] results in decreased expression of HDLBP mRNA (PMID 28628672)
- [INS protein co-treated with Dexamethasone co-treated with 1-Methyl-3-isobutylxanthine co-treated with the compound co-treated with bisphenol A] results in decreased expression of HECTD4 mRNA (PMID 28628672)
- [INS protein co-treated with Dexamethasone co-treated with 1-Methyl-3-isobutylxanthine co-treated with the compound co-treated with bisphenol F] results in decreased expression of HECTD4 mRNA (PMID 28628672)
- [INS protein co-treated with Dexamethasone co-treated with 1-Methyl-3-isobutylxanthine co-treated with the compound co-treated with bisphenol S] results in decreased expression of HECTD4 mRNA (PMID 28628672)
- [INS protein co-treated with Dexamethasone co-treated with 1-Methyl-3-isobutylxanthine co-treated with the compound co-treated with bisphenol F] results in increased expression of HELQ mRNA (PMID 28628672)
- [INS protein co-treated with Dexamethasone co-treated with 1-Methyl-3-isobutylxanthine co-treated with the compound co-treated with bisphenol F] results in increased expression of HENMT1 mRNA (PMID 28628672)
- [INS protein co-treated with Dexamethasone co-treated with 1-Methyl-3-isobutylxanthine co-treated with the compound co-treated with bisphenol A] results in decreased expression of HERC2 mRNA (PMID 28628672)
- [INS protein co-treated with Dexamethasone co-treated with 1-Methyl-3-isobutylxanthine co-treated with the compound co-treated with bisphenol F] results in decreased expression of HERC2 mRNA (PMID 28628672)
- [INS protein co-treated with Dexamethasone co-treated with 1-Methyl-3-isobutylxanthine co-treated with the compound co-treated with bisphenol F] results in decreased expression of HERC2P2 mRNA (PMID 28628672)
- [INS protein co-treated with Dexamethasone co-treated with 1-Methyl-3-isobutylxanthine co-treated with the compound co-treated with bisphenol S] results in decreased expression of HERC2P2 mRNA (PMID 28628672)
- [INS protein co-treated with Dexamethasone co-treated with 1-Methyl-3-isobutylxanthine co-treated with the compound co-treated with bisphenol A] results in decreased expression of HERC4 mRNA (PMID 28628672)
- [the compound co-treated with juglone] results in decreased expression of HES1 mRNA (PMID 31916655)
- [the compound co-treated with juglone] results in decreased expression of HES1 protein (PMID 31916655)
- [INS protein co-treated with Dexamethasone co-treated with 1-Methyl-3-isobutylxanthine co-treated with the compound co-treated with bisphenol A] results in increased expression of HEXA mRNA (PMID 28628672)
- [INS protein co-treated with Dexamethasone co-treated with 1-Methyl-3-isobutylxanthine co-treated with the compound co-treated with bisphenol F] affects the expression of HEXA mRNA (PMID 28628672)
- [INS protein co-treated with Dexamethasone co-treated with 1-Methyl-3-isobutylxanthine co-treated with the compound co-treated with bisphenol F] results in increased expression of HEXB mRNA (PMID 28628672)
- [INS protein co-treated with Dexamethasone co-treated with 1-Methyl-3-isobutylxanthine co-treated with the compound co-treated with bisphenol S] results in increased expression of HEXB mRNA (PMID 28628672)
- [INS protein co-treated with Dexamethasone co-treated with 1-Methyl-3-isobutylxanthine co-treated with the compound co-treated with bisphenol A] results in increased expression of HFE mRNA (PMID 28628672)
- [INS protein co-treated with Dexamethasone co-treated with 1-Methyl-3-isobutylxanthine co-treated with the compound co-treated with bisphenol F] results in increased expression of HGH1 mRNA (PMID 28628672)
- [INS protein co-treated with Dexamethasone co-treated with 1-Methyl-3-isobutylxanthine co-treated with the compound co-treated with bisphenol F] results in increased expression of HIC1 mRNA (PMID 28628672)
- [INS protein co-treated with Dexamethasone co-treated with 1-Methyl-3-isobutylxanthine co-treated with the compound co-treated with bisphenol A] results in increased expression of HIF3A mRNA (PMID 28628672)
- [INS protein co-treated with Dexamethasone co-treated with 1-Methyl-3-isobutylxanthine co-treated with the compound co-treated with bisphenol F] results in increased expression of HILPDA mRNA (PMID 28628672)
- [INS protein co-treated with Dexamethasone co-treated with 1-Methyl-3-isobutylxanthine co-treated with the compound co-treated with bisphenol S] results in increased expression of HILPDA mRNA (PMID 28628672)
- [INS protein co-treated with Dexamethasone co-treated with 1-Methyl-3-isobutylxanthine co-treated with the compound co-treated with bisphenol A] results in increased expression of HINFP mRNA (PMID 28628672)
- [INS protein co-treated with Dexamethasone co-treated with 1-Methyl-3-isobutylxanthine co-treated with the compound co-treated with bisphenol S] results in increased expression of HINFP mRNA (PMID 28628672)
- [INS protein co-treated with Dexamethasone co-treated with 1-Methyl-3-isobutylxanthine co-treated with the compound co-treated with bisphenol A] results in decreased expression of HIP1R mRNA (PMID 28628672)
- [INS protein co-treated with Dexamethasone co-treated with 1-Methyl-3-isobutylxanthine co-treated with the compound co-treated with bisphenol F] results in decreased expression of HIP1R mRNA (PMID 28628672)
- [INS protein co-treated with Dexamethasone co-treated with 1-Methyl-3-isobutylxanthine co-treated with the compound co-treated with bisphenol S] results in decreased expression of HIP1R mRNA (PMID 28628672)
- [INS protein co-treated with Dexamethasone co-treated with 1-Methyl-3-isobutylxanthine co-treated with the compound co-treated with bisphenol F] results in increased expression of HIPK1 mRNA (PMID 28628672)
- [INS protein co-treated with Dexamethasone co-treated with 1-Methyl-3-isobutylxanthine co-treated with the compound co-treated with bisphenol A] results in decreased expression of HIPK2 mRNA (PMID 28628672)
- [INS protein co-treated with Dexamethasone co-treated with 1-Methyl-3-isobutylxanthine co-treated with the compound co-treated with bisphenol F] results in decreased expression of HIPK2 mRNA (PMID 28628672)
- [INS protein co-treated with Dexamethasone co-treated with 1-Methyl-3-isobutylxanthine co-treated with the compound co-treated with bisphenol S] results in decreased expression of HIPK2 mRNA (PMID 28628672)
- [INS protein co-treated with Dexamethasone co-treated with 1-Methyl-3-isobutylxanthine co-treated with the compound co-treated with bisphenol A] results in decreased expression of HIRA mRNA (PMID 28628672)
- [INS protein co-treated with Dexamethasone co-treated with 1-Methyl-3-isobutylxanthine co-treated with the compound co-treated with bisphenol S] results in decreased expression of HIRA mRNA (PMID 28628672)
- [INS protein co-treated with Dexamethasone co-treated with 1-Methyl-3-isobutylxanthine co-treated with the compound co-treated with bisphenol A] results in increased expression of HIRIP3 mRNA (PMID 28628672)
- [INS protein co-treated with Dexamethasone co-treated with 1-Methyl-3-isobutylxanthine co-treated with the compound co-treated with bisphenol F] results in decreased expression of HIVEP3 mRNA (PMID 28628672)
- [INS protein co-treated with Dexamethasone co-treated with 1-Methyl-3-isobutylxanthine co-treated with the compound co-treated with bisphenol S] results in decreased expression of HIVEP3 mRNA (PMID 28628672)
- [INS protein co-treated with Dexamethasone co-treated with 1-Methyl-3-isobutylxanthine co-treated with the compound co-treated with bisphenol A] results in decreased expression of HK2 mRNA (PMID 28628672)
- [INS protein co-treated with Dexamethasone co-treated with 1-Methyl-3-isobutylxanthine co-treated with the compound co-treated with bisphenol A] results in increased expression of HLX mRNA (PMID 28628672)
- [INS protein co-treated with Dexamethasone co-treated with 1-Methyl-3-isobutylxanthine co-treated with the compound co-treated with bisphenol F] results in increased expression of HLX mRNA (PMID 28628672)
- [INS protein co-treated with Dexamethasone co-treated with 1-Methyl-3-isobutylxanthine co-treated with the compound co-treated with bisphenol S] results in increased expression of HLX mRNA (PMID 28628672)
- [INS protein co-treated with Dexamethasone co-treated with 1-Methyl-3-isobutylxanthine co-treated with the compound co-treated with bisphenol S] results in decreased expression of HM13 mRNA (PMID 28628672)
- [INS protein co-treated with Dexamethasone co-treated with 1-Methyl-3-isobutylxanthine co-treated with the compound co-treated with bisphenol F] results in decreased expression of HMBOX1 mRNA (PMID 28628672)
- [INS protein co-treated with Dexamethasone co-treated with 1-Methyl-3-isobutylxanthine co-treated with the compound co-treated with bisphenol S] results in decreased expression of HMBS mRNA (PMID 28628672)
- [INS protein co-treated with Dexamethasone co-treated with 1-Methyl-3-isobutylxanthine co-treated with the compound co-treated with bisphenol A] results in decreased expression of HMGA1 mRNA (PMID 28628672)
- [INS protein co-treated with Dexamethasone co-treated with 1-Methyl-3-isobutylxanthine co-treated with the compound co-treated with bisphenol S] results in decreased expression of HMGA1 mRNA (PMID 28628672)
- [INS protein co-treated with Dexamethasone co-treated with 1-Methyl-3-isobutylxanthine co-treated with the compound co-treated with bisphenol A] results in decreased expression of HMGA2 mRNA (PMID 28628672)
- [INS protein co-treated with Dexamethasone co-treated with 1-Methyl-3-isobutylxanthine co-treated with the compound co-treated with bisphenol F] results in decreased expression of HMGA2 mRNA (PMID 28628672)
- [INS protein co-treated with Dexamethasone co-treated with 1-Methyl-3-isobutylxanthine co-treated with the compound co-treated with bisphenol S] results in decreased expression of HMGA2 mRNA (PMID 28628672)
- the compound inhibits the reaction [HMGB1 protein results in increased expression of PTGS2 protein] (PMID 34755645)
- the compound inhibits the reaction [HMGB1 protein results in increased phosphorylation of MAPK1 protein] (PMID 34755645)
- the compound inhibits the reaction [HMGB1 protein results in increased phosphorylation of MAPK3 protein] (PMID 34755645)
- [INS protein co-treated with Dexamethasone co-treated with 1-Methyl-3-isobutylxanthine co-treated with the compound co-treated with bisphenol S] results in decreased expression of HMGB1P1 mRNA (PMID 28628672)
- [INS protein co-treated with Dexamethasone co-treated with 1-Methyl-3-isobutylxanthine co-treated with the compound co-treated with bisphenol F] results in increased expression of HMGB2 mRNA (PMID 28628672)
- [INS protein co-treated with Dexamethasone co-treated with 1-Methyl-3-isobutylxanthine co-treated with the compound co-treated with bisphenol S] results in increased expression of HMGB2 mRNA (PMID 28628672)
- [INS protein co-treated with Dexamethasone co-treated with 1-Methyl-3-isobutylxanthine co-treated with the compound co-treated with bisphenol S] results in increased expression of HMGCS1 mRNA (PMID 28628672)
- [INS protein co-treated with Dexamethasone co-treated with 1-Methyl-3-isobutylxanthine co-treated with the compound co-treated with bisphenol S] results in increased expression of HMGN2 mRNA (PMID 28628672)
- [INS protein co-treated with Dexamethasone co-treated with 1-Methyl-3-isobutylxanthine co-treated with the compound co-treated with bisphenol A] results in decreased expression of HMOX1 mRNA (PMID 28628672)
- [INS protein co-treated with Dexamethasone co-treated with 1-Methyl-3-isobutylxanthine co-treated with the compound co-treated with bisphenol F] results in decreased expression of HMOX1 mRNA (PMID 28628672)
- [INS protein co-treated with Dexamethasone co-treated with 1-Methyl-3-isobutylxanthine co-treated with the compound co-treated with bisphenol A] results in increased expression of HMOX2 mRNA (PMID 28628672)
- [INS protein co-treated with Dexamethasone co-treated with 1-Methyl-3-isobutylxanthine co-treated with the compound co-treated with bisphenol F] results in increased expression of HMOX2 mRNA (PMID 28628672)
- [INS protein co-treated with Dexamethasone co-treated with 1-Methyl-3-isobutylxanthine co-treated with the compound co-treated with bisphenol A] results in increased expression of HNMT mRNA (PMID 28628672)
- [INS protein co-treated with Dexamethasone co-treated with 1-Methyl-3-isobutylxanthine co-treated with the compound co-treated with bisphenol A] results in decreased expression of HNRNPAB mRNA (PMID 28628672)
- [INS protein co-treated with Dexamethasone co-treated with 1-Methyl-3-isobutylxanthine co-treated with the compound co-treated with bisphenol F] results in decreased expression of HNRNPAB mRNA (PMID 28628672)
- [INS protein co-treated with Dexamethasone co-treated with 1-Methyl-3-isobutylxanthine co-treated with the compound co-treated with bisphenol A] results in increased expression of HNRNPCL1 mRNA (PMID 28628672)
- [INS protein co-treated with Dexamethasone co-treated with 1-Methyl-3-isobutylxanthine co-treated with the compound co-treated with bisphenol F] results in increased expression of HNRNPH1 mRNA (PMID 28628672)
- [INS protein co-treated with Dexamethasone co-treated with 1-Methyl-3-isobutylxanthine co-treated with the compound co-treated with bisphenol A] results in increased expression of HNRNPH3 mRNA (PMID 28628672)
- [INS protein co-treated with Dexamethasone co-treated with 1-Methyl-3-isobutylxanthine co-treated with the compound co-treated with bisphenol F] results in increased expression of HNRNPH3 mRNA (PMID 28628672)
- [INS protein co-treated with Dexamethasone co-treated with 1-Methyl-3-isobutylxanthine co-treated with the compound co-treated with bisphenol F] results in increased expression of HNRNPL mRNA (PMID 28628672)
- [INS protein co-treated with Dexamethasone co-treated with 1-Methyl-3-isobutylxanthine co-treated with the compound co-treated with bisphenol F] results in increased expression of HNRNPR mRNA (PMID 28628672)
- [INS protein co-treated with Dexamethasone co-treated with 1-Methyl-3-isobutylxanthine co-treated with the compound co-treated with bisphenol A] results in increased expression of HNRNPUL2 mRNA (PMID 28628672)
- [INS protein co-treated with Dexamethasone co-treated with 1-Methyl-3-isobutylxanthine co-treated with the compound co-treated with bisphenol A] results in increased expression of HOMEZ mRNA (PMID 28628672)
- [INS protein co-treated with Dexamethasone co-treated with 1-Methyl-3-isobutylxanthine co-treated with the compound co-treated with bisphenol F] results in increased expression of HOMEZ mRNA (PMID 28628672)
- [INS protein co-treated with Dexamethasone co-treated with 1-Methyl-3-isobutylxanthine co-treated with the compound co-treated with bisphenol S] results in increased expression of HOMEZ mRNA (PMID 28628672)
- [INS protein co-treated with Dexamethasone co-treated with 1-Methyl-3-isobutylxanthine co-treated with the compound co-treated with bisphenol F] results in decreased expression of HOOK2 mRNA (PMID 28628672)
- [INS protein co-treated with Dexamethasone co-treated with 1-Methyl-3-isobutylxanthine co-treated with the compound co-treated with bisphenol S] results in decreased expression of HOOK2 mRNA (PMID 28628672)
- [INS protein co-treated with Dexamethasone co-treated with 1-Methyl-3-isobutylxanthine co-treated with the compound co-treated with bisphenol F] results in decreased expression of HOXA7 mRNA (PMID 28628672)
- [INS protein co-treated with Dexamethasone co-treated with 1-Methyl-3-isobutylxanthine co-treated with the compound co-treated with bisphenol S] results in decreased expression of HOXB5 mRNA (PMID 28628672)
- [INS protein co-treated with Dexamethasone co-treated with 1-Methyl-3-isobutylxanthine co-treated with the compound co-treated with bisphenol S] results in decreased expression of HOXC5 mRNA (PMID 28628672)
- [INS protein co-treated with Dexamethasone co-treated with 1-Methyl-3-isobutylxanthine co-treated with the compound co-treated with bisphenol F] results in increased expression of HOXC9 mRNA (PMID 28628672)
- [INS protein co-treated with Dexamethasone co-treated with 1-Methyl-3-isobutylxanthine co-treated with the compound co-treated with bisphenol A] results in decreased expression of HP mRNA (PMID 28628672)
- [INS protein co-treated with Dexamethasone co-treated with 1-Methyl-3-isobutylxanthine co-treated with the compound co-treated with bisphenol F] results in decreased expression of HP mRNA (PMID 28628672)
- [INS protein co-treated with Dexamethasone co-treated with 1-Methyl-3-isobutylxanthine co-treated with the compound co-treated with bisphenol S] results in decreased expression of HP mRNA (PMID 28628672)
- [INS protein co-treated with Dexamethasone co-treated with 1-Methyl-3-isobutylxanthine co-treated with the compound] results in increased expression of HP mRNA (PMID 28628672)
- [INS protein co-treated with Dexamethasone co-treated with 1-Methyl-3-isobutylxanthine co-treated with the compound co-treated with bisphenol F] results in decreased expression of HPDL mRNA (PMID 28628672)
- [INS protein co-treated with Dexamethasone co-treated with 1-Methyl-3-isobutylxanthine co-treated with the compound co-treated with bisphenol S] results in decreased expression of HPDL mRNA (PMID 28628672)
- [the compound co-treated with NAD] binds to HPGD protein (PMID 25526675)
- the compound promotes the reaction [Tetradecanoylphorbol Acetate results in increased expression of HPGD mRNA] (PMID 11237475)
- the compound results in increased expression of and results in increased activity of HPGD protein (PMID 11352223, 14736730)

Compound: Indomethacin (MeSH D007213)
